Organisms with evidence: Arabidopsis thaliana, Brassica oleracea
Source: PlantCyc 17.0

Reaction steps:
1. S-adenosyl-L-methionine + L-selenomethionine => S-adenosyl-L-homocysteine + Se-methyl-Se-L-methionine (EC 2.1.1.12)
   enzyme: selenomethionine Se-methyltransferase [Arabidopsis thaliana], encoded by AT5G49810; evidence: PMID 12692340. Note: The enzyme is unique to plants.
   enzyme: selenocysteine methyltransferase [Astragalus bisulcatus], encoded by SMTA; evidence: PMID 8706715, 19309459. Note: A cDNA clone was isolated from astragalus bis and its molecular characterization revealed that it has homology to HMT enzymes. This enzyme was shown to have specific selenocysteine methyltransferase activity. The mutation of Ala to Threonine amino acid in the active acid gives its enzymatic capacity to methylate homocysteine. This gene product accumulates in the chloroplast, which is the site of Se accumulation.
   enzyme: S-adenosyl-L-methionine:selenomethionine S-methyltransferase [Brassica oleracea], encoded by HMT1; evidence: PMID 17391716. Note: A cDNA clone was isolated from Brassica oleracea italica and recombinantly expressed in E.coli. The functional characterization of the recombinant protein showed that the gene encoded an enzyme with high substrate specificity for S-adenosyl-L-homocysteine. Unlike SMT the expression of BoHMT1 was not enhanced by exposure to selenium but altered by sulfur. HMT1 appears to play a role in both sulphur and selenium metabolism.
2. Se-methyl-Se-L-methionine + H2O => dimethyl selenide + 2-oxobutanoate + ammonium + H+ (EC 4.4.1.11)
   no enzyme is linked to this step in the database

Genes (3): AT5G49810, SMTA, HMT1

This is the pathway seleno-amino acid detoxification and volatilization I

Identifier: PWY-6931
Pathway class: Seleno-Amino Acid Detoxification
Part of: superpathway of seleno-compound metabolism
Linked pathways: dimethyl selenide -> released as a volatile; L-selenomethionine -> seleno-amino acid biosynthesis (plants) -> seleno-amino acid detoxification and volatilization II; hydrogen selenide -> selenate reduction
Expected taxonomic range: Viridiplantae
References: PMID 15258164, 15245920, 1260159, 12376649, 15941393, 15012198, 14748935, 19309459, 19800657, 21628258, 10759525, 19656903, 9701603

Summary:
General Background Selenium is an essential micronutrient for animals and humans but has not yet been proven to be an essential micronutrient for land plants [PMID 11683552, 16307305]. There is evidence, however, of Chlamydomonas proteins that contains a selenocysteine residue suggesting that algal species might also require Se0 [PMID 17105189, 12110581]. The health requirement of Se0 for humans and animals can be met by crops and forage plants that contain selenocompounds. Helianthus annuus among the oilseed crops was shown to be a good source for this micronutrient [PMID 15012198]. In addition, there is evidence that certain seleno-compounds, including selenomethionine and selenomethylselenocysteine, have anti-carcinogenic properties [PMID 14748935]. Despite its importance as a micronutrient, higher concentrations of Se0 are toxic to humans, other animals, and plants largely because transporters and enzymes involved in sulfur and sulfo-compound metabolism can often erroneously substitute Se0 for sulfur and can misincorporate seleno-amino acids into proteins [PMID 21913064, 12753978, 16661781]. In general, plants take up both selenate and selenite from soil. A series of reduction steps converts selenate to selenide / hydrogen selenide and this is assimilated into the seleno-amino acids selenocysteine and selenomethionine [PMID 19309459]. In Se accumulator plants, these seleno-amino acids may be modified to create storage compounds that are presumably sequestered in the vacuoles. Seasonal weeds like Silene gallica and Avena sterilis ludoviciana along with perennial weeds like Cirsium arvense employ this strategy and accumulate high amounts of Se0 in organic seleno-compounds [PMID 19800657]. Se accumulation can help to protect plants against attacks by prairie dogs, insects, and fungi (see refs in [PMID 21628258]). Other plants, like Arabidopsis thaliana col generate seleno-compounds as well, but rather than storing them, they transform them into less toxic volatile compounds such as dimethyl selenide (DMSe) that can then be released from the plants [PMID 10759525]. This process is also called phytovolatilization [PMID 19656903]. While these strategies directly benefit the plants that employ them, they can also be put to use for the phytoremediation of seleniferous soils that contain dangerously high amounts of Se0. Numerous insights into endogenous seleno-compound metabolism in plants have been gained through efforts to engineer plants that show improved selenium phytoremediation abilities [PMID 15005814, 19800657, 19893365, 17445958, 10759525]. About This Pathway To reduce the risk of misincorporating selenomethionine into proteins, this compound can be methylated to form the non-coding seleno-amino acid Se-methyl-Se-methionine. Some Se hyperaccumulating plants may sequester this compound. Both Se-non-accumulators and accumulators may also further metabolize Se-methyl-Se-methionine to produce the volatile dimethyl selenide. This could occur in at least two manners. In the hyperaccumulator Spartina species, this may occur in a four-step process that involves the formation of the intermediate compound 3-dimethylselenopropionaldehyde. However, this intermediate is not likely produced in Arabidopsis and many other plants. Therefore, this one-step variant has been proposed. Formation of dimethyl selenide may be catalyzed by a putative methylmethionine / Se-methyl-Se-methionine hydrolase in Arabidopsis thaliana and other plants, but no such enzyme has been identified or characterized yet, particularly with respect to seleno-compound metabolism [PMID 12376649]. It is also possible that this reaction may happen spontaneously through chemical decomposition, but this would be expected to occur very slowly at physiological pH. Roots may be the primary site of dimethyl selenide production (see citations in [PMID 9701603]).
